Tolazamide
Rattus norvegicus, Comparative Toxicogenomics Database, MeSH D014042

Tolazamide results in increased susceptibility to protein:
- Ins1 (PMID 6337899)
